Reaction: thiosulfate (MNXM1094289) + O-acetyl-L-serine (MNXM418) = H(+) (MNXM1) + acetate (MNXM26) + S-sulfo-L-cysteine (MNXM732924)
Mass and charge balanced.

The same reaction in each source database:
- KEGG: O-Acetyl-L-serine + Thiosulfate <=> S-Sulfo-L-cysteine + Acetate
- MetaCyc: O-acetyl-L-serine + thiosulfate <=> H+ + S-sulfo-L-cysteine + acetate
- Rhea: O-acetyl-L-serine + thiosulfate = S-sulfo-L-cysteine + acetate + H(+)
- SABIO-RK: O-Acetyl-L-serine + Thiosulfate = Acetate + S-Sulfo-L-cysteine
- ModelSEED: H2S2O3 + O-Acetyl-L-serine = Acetate + H+ + L-Selenocysteine

Names: O-acetyl-L-serine:thiosulfate 2-amino-2-carboxyethyltransferase; SULFOCYS-RXN.d; O3-Acetyl-L-serine acetate-lyase (adding hydrogen sulfide); O3-Acetyl-L-serine acetate-lyase (adding hydrogen sulfide), mitochondria; R_ACSERSULLm; S-sulfo-L-cysteine synthase (O-acetyl-L-serine-dependent); cysteine synthase
EC numbers: 2.5.1.144 (S-sulfo-L-cysteine synthase (O-acetyl-L-serine-dependent)); 2.5.1.47 (cysteine synthase)
Source identifiers: KEGG R03132, MetaCyc SULFOCYS-RXN, Rhea 30891, SABIO-RK 2967, ModelSEED rxn34662, ModelSEED rxn34663
MetaNetX MNXR152865
